Possible Homo sapiens genes, matched automatically to the figure's text: NFKB1, RELA, RELB, REL, NFKB2, PTGS2, ICAM1, IL18, IL6, TNF

Caption: A schematic diagram of the mechanism of GXNI ameliorated myocardial injury in I/R mice via regulating the CXCR1-NF-κB-COX-2/ICAM-1/VCAM-1 pathway to inhibit the release of inflammatory factors and leukocyte infiltration.
Paper: CXCR1 and its downstream NF-κB inflammation signaling pathway as a key target of Guanxinning injection for myocardial ischemia/reperfusion injury. Guangxu Xiao, et al. Front Immunol. 2022;13:1007341. PMC9618804, F8
Pathway figure: CXCR1 and its downstream NFKB inflammation signaling pathway as a key target of Guanxinning injection for myocardial ischemia/reperfusion injury
